# glycosaminoglycan degradation locus of Tannerella forsythia 92A2 (PUL0700)

Experimentally studied polysaccharide utilization locus (dbCAN-PUL).
Substrate: glycosaminoglycan
Direction: degradation
Organism: Tannerella forsythia 92A2
Genome: NC_016610.1, 2445130-2461032
Loci: BFO_RS09965-BFO_RS09965 (BFO_2285-BFO_2295)
Evidence: Enzymatic activity assay, Fluorophore-assisted carbohydrate electrophoresis, Recombinant expression 
PMID: 36112631
CAZyme families: GH88,PL33_1

Genes in order:

BFO_RS09915, 1-1218 (+): CAZyme, GH88
BFO_RS09920, 1276-4401 (+): transporter, TC 1.B.14.6.1
BFO_RS09925, 4413-6119 (+): transporter, TC 8.A.46.1.3
BFO_RS09930 (kduI), 6318-7160 (+): 5-dehydro-4-deoxy-D-glucuronate isomerase
BFO_RS09935, 7174-8316 (+): DUF4861 family protein
BFO_RS09940, 8313-9863 (+): sulfatase
BFO_RS09945, 9900-11825 (+): CAZyme, PL33_1
BFO_RS09950, 11860-12900 (+): signal transduction protein, PfkB
BFO_RS09955, 12937-13728 (+): gluconate 5-dehydrogenase
BFO_RS09960, 13755-14426 (+): bifunctional 4-hydroxy-2-oxoglutarate aldolase/2-dehydro-3-deoxy-phosphogluconate aldolase
BFO_RS09965, 14476-15903 (+): transporter, TC 2.A.1.14.25